L-proline biosynthesis in Pseudomonas aeruginosa (strain LESB58)

Class: Amino-acid biosynthesis

Sub-pathway: L-glutamate 5-semialdehyde from L-glutamate
Step 1 of 2: Glutamate 5-kinase, gene proB (PLES_49481), UniProt B7V0A8, EC 2.7.2.11
  L-glutamate + ATP = L-glutamyl 5-phosphate + ADP [RHEA:14877]
  Location: Cytoplasm
  Function: Catalyzes the transfer of a phosphate group to glutamate to form L-glutamate 5-phosphate.
  Evidence for the pathway: by sequence model
Step 2 of 2: Gamma-glutamyl phosphate reductase, gene proA (PLES_09691), UniProt B7V8A7, EC 1.2.1.41
  L-glutamate 5-semialdehyde + phosphate + NADP(+) = L-glutamyl 5-phosphate + NADPH + H(+) [RHEA:19541]
  Location: Cytoplasm
  Function: Catalyzes the NADPH-dependent reduction of L-glutamate 5-phosphate into L-glutamate 5-semialdehyde and phosphate. The product spontaneously undergoes cyclization to form 1-pyrroline-5-carboxylate.
  Evidence for the pathway: by sequence model
